MNXR149583: dTDP-L-mycarose:demethyllactenocin 4'-O-alpha-mycarosyltransferase

Reaction: dTDP + H(+) + demethylmacrocin = demethyllactenocin + dTDP-beta-L-mycarose
Mass and charge balanced.
Compounds:
- dTDP (MNXM152; chebi:58369), C10H13N2O11P2, charge -3, SMILES CC1=CN([C@H]2C[C@H](O)[C@@H](COP(=O)([O-])OP(=O)([O-])[O-])O2)C(=O)NC1=O
- H(+) (MNXM1; mnx:PROTON), H, charge 1, SMILES [H+]
- demethylmacrocin (MNXM3580; chebi:76819), C44H74NO17, charge 1, SMILES CC[C@H]1OC(=O)C[C@@H](O)[C@H](C)[C@@H](O[C@@H]2O[C@H](C)[C@@H](O[C@H]3C[C@@](C)(O)[C@@H](O)[C@H](C)O3)[C@H]([NH+](C)C)[C@H]2O)[C@@H](CC=O)C[C@@H](C)C(=O)/C=C/C(C)=C/[C@@H]1CO[C@@H]1O[C@H](C)[C@@H](O)[C@@H](O)[C@H]1O
- demethyllactenocin (MNXM6235; chebi:76810), C37H62NO14, charge 1, SMILES CC[C@H]1OC(=O)C[C@@H](O)[C@H](C)[C@@H](O[C@@H]2O[C@H](C)[C@@H](O)[C@H]([NH+](C)C)[C@H]2O)[C@@H](CC=O)C[C@@H](C)C(=O)/C=C/C(C)=C/[C@@H]1CO[C@@H]1O[C@H](C)[C@@H](O)[C@@H](O)[C@H]1O
- dTDP-beta-L-mycarose (MNXM735421; chebi:76814), C17H26N2O14P2, charge -2, SMILES CC1=CN([C@H]2C[C@H](O)[C@@H](COP(=O)([O-])OP(=O)([O-])O[C@@H]3C[C@@](C)(O)[C@@H](O)[C@H](C)O3)O2)C(=O)NC1=O
EC numbers: 2.4.1.-; 2.4.1.318 (demethyllactenocin mycarosyltransferase)

The same reaction in each source database:
- KEGG R06452 (dTDP-L-mycarose:demethyllactenocin 4'-O-alpha-mycarosyltransferase): Demethyllactenocin + dTDP-L-mycarose <=> Demethylmacrocin + dTDP
- MetaCyc RXN-15058: demethyllactenocin + dTDP-beta-L-mycarose => demethylmacrocin + dTDP + H+
- Rhea 14649: dTDP-beta-L-mycarose + demethyllactenocin = demethylmacrocin + dTDP + H(+)
- ModelSEED rxn04313 (dTDP-L-mycarose:demethyllactenocin 4'-O-alpha-mycarosyltransferase; R06452): dTDP-L-mycarose + Demethyllactenocin = dTDP + Demethylmacrocin
- ModelSEED rxn14324 (dTDP-L-mycarose:demethyllactenocin 4'-O-alpha-mycarosyltransferase): dTDP-beta-L-mycarose + Demethyllactenocin = dTDP + Demethylmacrocin
